Organism: Novosphingobium aromaticivorans (strain ATCC 700278 / DSM 12444 / CCUG 56034 / CIP 105152 / NBRC 16084 / F199)

Sub-pathway: heme O from protoheme
Step 1 of 1: Protoheme IX farnesyltransferase, gene ctaB (Saro_0915), UniProt Q2G9W3, EC 2.5.1.141
  heme b + (2E,6E)-farnesyl diphosphate + H2O = Fe(II)-heme o + diphosphate [RHEA:28070]
  Location: Cell inner membrane; Multi-pass membrane protein
  Evidence for the pathway: by sequence model

Pathway: heme O biosynthesis (porphyrin-containing compound metabolism) in Novosphingobium aromaticivorans (strain ATCC 700278 / DSM 12444 / CCUG 56034 / CIP 105152 / NBRC 16084 / F199).
